RHEA:18889: alpha,alpha-trehalose-phosphate synthase (UDP-forming)

Enzyme classification: EC 2.4.1.15, alpha,alpha-trehalose-phosphate synthase (UDP-forming)
Equation: D-glucose 6-phosphate + UDP-alpha-D-glucose = alpha,alpha-trehalose 6-phosphate + UDP + H(+)
Participants:
- D-glucose 6-phosphate [D-glucopyranose 6-phosphate(2−)]: CHEBI:61548; formula C6H11O9P, charge -2; SMILES O=P([O-])([O-])OC[C@H]1OC(O)[C@H](O)[C@@H](O)[C@@H]1O
- UDP-alpha-D-glucose [UDP-α-D-glucose(2−)]: CHEBI:58885; formula C15H22N2O17P2, charge -2; SMILES O=c1ccn([C@@H]2O[C@H](COP(=O)([O-])OP(=O)([O-])O[C@H]3O[C@H](CO)[C@@H](O)[C@H](O)[C@H]3O)[C@@H](O)[C@H]2O)c(=O)[nH]1
- alpha,alpha-trehalose 6-phosphate [α,α-trehalose 6-phosphate(2−)]: CHEBI:58429; formula C12H21O14P, charge -2; SMILES O=P([O-])([O-])OC[C@H]1O[C@H](O[C@H]2O[C@H](CO)[C@@H](O)[C@H](O)[C@H]2O)[C@H](O)[C@@H](O)[C@@H]1O
- UDP [UDP(3−)]: CHEBI:58223; formula C9H11N2O12P2, charge -3; SMILES O=c1ccn([C@@H]2O[C@H](COP(=O)([O-])OP(=O)([O-])[O-])[C@@H](O)[C@H]2O)c(=O)[nH]1
- H(+) [hydron]: CHEBI:15378; formula H, charge 1; SMILES [H+]
Reaction SMILES (left to right): O=P([O-])([O-])OC[C@H]1OC(O)[C@H](O)[C@@H](O)[C@@H]1O.O=C1C=CN([C@@H]2O[C@H](COP(=O)([O-])OP(=O)([O-])O[C@H]3O[C@H](CO)[C@@H](O)[C@H](O)[C@H]3O)[C@@H](O)[C@H]2O)C(=O)N1>>O=P([O-])([O-])OC[C@H]1O[C@H](O[C@H]2O[C@H](CO)[C@@H](O)[C@H](O)[C@H]2O)[C@H](O)[C@@H](O)[C@@H]1O.O=C1C=CN([C@@H]2O[C@H](COP(=O)([O-])OP(=O)([O-])[O-])[C@@H](O)[C@H]2O)C(=O)N1.[H+]
Status: approved, chemically balanced.
Gene Ontology function: GO:0003825 alpha,alpha-trehalose-phosphate synthase (UDP-forming) activity
Cross-references: EcoCyc TREHALOSE6PSYN-RXN; MetaCyc TREHALOSE6PSYN-RXN; KEGG R00836
Comment: Cited in: "Properties of a trehalose phosphate synthetase from Mycobacterium smegmatis. Activation of the enzyme by polynucleotides and other polyanions." Lapp D., Patterson B.W., Elbein A.D. J. Biol. Chem. 246:4567-4579(1971)
Specific form of: a ribonucleoside 5'-diphosphate-alpha-D-glucose + D-glucose 6-phosphate = alpha,alpha-trehalose 6-phosphate + a ribonucleoside 5'-diphosphate + H(+) (RHEA:54132)

Enzymes curated in Swiss-Prot (78 proteins, 61 organisms):
- Arabidopsis thaliana (Mouse-ear cress): TPS5, Alpha,alpha-trehalose-phosphate synthase [UDP-forming] 5 (O23617); TPS10, Probable alpha,alpha-trehalose-phosphate synthase [UDP-forming] 10 (O80738); TPS8, Probable alpha,alpha-trehalose-phosphate synthase [UDP-forming] 8 (Q0WUI9); TPS6, Alpha,alpha-trehalose-phosphate synthase [UDP-forming] 6 (Q94AH8; experimental; PMID:17981987); TPS2, Probable alpha,alpha-trehalose-phosphate synthase [UDP-forming] 2 (Q9FZ57); TPS7, Probable alpha,alpha-trehalose-phosphate synthase [UDP-forming] 7 (Q9LMI0); TPS9, Probable alpha,alpha-trehalose-phosphate synthase [UDP-forming] 9 (Q9LRA7); TPS3, Probable alpha,alpha-trehalose-phosphate synthase [UDP-forming] 3 (Q9SHG0); TPS1, Alpha,alpha-trehalose-phosphate synthase [UDP-forming] 1 (Q9SYM4; physiological direction left-to-right; experimental; PMID:11520870); TPS4, Probable alpha,alpha-trehalose-phosphate synthase [UDP-forming] 4 (Q9T079); TPS11, Probable alpha,alpha-trehalose-phosphate synthase [UDP-forming] 11 (Q9ZV48)
- Candida albicans (strain SC5314 / ATCC MYA-2876) (Yeast): TPS1, Alpha,alpha-trehalose-phosphate synthase [UDP-forming] (Q92410; experimental; PMID:28743811, PMID:9683476)
- Mycobacterium tuberculosis (strain ATCC 25618 / H37Rv): otsA, Trehalose-6-phosphate synthase (P9WN11; experimental; PMID:12473104)
- Mycolicibacterium smegmatis (strain ATCC 700084 / mc(2)155) (Mycobacterium smegmatis): otsA, Trehalose-6-phosphate synthase (A0R4M9; experimental)
- Saccharomyces cerevisiae (strain ATCC 204508 / S288c) (Baker's yeast): TPS1, Alpha,alpha-trehalose-phosphate synthase [UDP-forming] 56 kDa subunit (Q00764; experimental; PMID:2546763)
- Thermoproteus tenax (strain ATCC 35583 / DSM 2078 / JCM 9277 / NBRC 100435 / Kra 1): tpsp, Bifunctional trehalose-6-phosphate synthase/phosphatase (G4RK44; experimental; PMID:23626675)
- Aphelenchoides avenae (Mycophagous nematode worm) (Aphelenchus avenae): tps-2, Alpha,alpha-trehalose-phosphate synthase [UDP-forming] 2 (Q5K2C1); tps-1, Alpha,alpha-trehalose-phosphate synthase [UDP-forming] 1 (Q5K2C4)
- Aspergillus fumigatus (strain ATCC MYA-4609 / CBS 101355 / FGSC A1100 / Af293) (Neosartorya fumigata): tpsB, Alpha,alpha-trehalose-phosphate synthase [UDP-forming] 2 (Q4WHW0; curator inference; PMID:20439478); tpsA, Alpha,alpha-trehalose-phosphate synthase [UDP-forming] 1 (Q4WLM9; curator inference; PMID:20439478)
- Aspergillus nidulans (strain FGSC A4 / ATCC 38163 / CBS 112.46 / NRRL 194 / M139) (Emericella nidulans): tpsA, Alpha,alpha-trehalose-phosphate synthase [UDP-forming] (O59921; by similarity)
- Aspergillus niger: tpsA, Alpha,alpha-trehalose-phosphate synthase [UDP-forming] 1 (Q00075; curator inference; PMID:9006911); tpsB, Alpha,alpha-trehalose-phosphate synthase [UDP-forming] 2 (Q00217; by similarity)
- Botrytis cinerea (strain B05.10) (Noble rot fungus) (Botryotinia fuckeliana): TPS1, Alpha,alpha-trehalose-phosphate synthase [UDP-forming] (A0A384JAD8; curator inference; PMID:16946258)
- Caenorhabditis briggsae: tps-1, Alpha,alpha-trehalose-phosphate synthase [UDP-forming] 1 (A8WRG3)
- Caenorhabditis elegans: tps-2, Alpha,alpha-trehalose-phosphate synthase [UDP-forming] 2 (O45380); tps-1, Alpha,alpha-trehalose-phosphate synthase [UDP-forming] 1 (Q7YZT6)
- Citrobacter koseri (strain ATCC BAA-895 / CDC 4225-83 / SGSC4696): otsA, Trehalose-6-phosphate synthase (A8AFD4; by similarity)
- Cronobacter sakazakii (strain ATCC BAA-894) (Enterobacter sakazakii): otsA, Trehalose-6-phosphate synthase (A7MEE9; by similarity)
- Dictyostelium discoideum (Social amoeba): tpsA, Alpha,alpha-trehalose-phosphate synthase [UDP-forming] A (Q54K57); tpsB, Alpha,alpha-trehalose-phosphate synthase [UDP-forming] B (Q54NU9)
- Encephalitozoon cuniculi (strain GB-M1) (Microsporidian parasite): TPS1, Alpha,alpha-trehalose-phosphate synthase [UDP-forming] (Q8SSL2; by similarity)
- Enterobacter sp. (strain 638): otsA, Trehalose-6-phosphate synthase (A4WBR1; by similarity)
- Escherichia coli (strain ATCC 8739 / DSM 1576 / NBRC 3972 / NCIMB 8545 / WDCM 00012 / Crooks): otsA, Trehalose-6-phosphate synthase (B1J0J4; by similarity)
- Escherichia coli (strain K12 / DH10B): otsA, Trehalose-6-phosphate synthase (B1X658; by similarity)
- Escherichia coli (strain K12): otsA, Trehalose-6-phosphate synthase (P31677; curator inference; PMID:20077550, PMID:3131312)
- Escherichia coli (strain SMS-3-5 / SECEC): otsA, Trehalose-6-phosphate synthase (B1LQW0; by similarity)
- Escherichia coli (strain UTI89 / UPEC): otsA, Trehalose-6-phosphate synthase (Q1RAP1; by similarity)
- Escherichia coli O139:H28 (strain E24377A / ETEC): otsA, Trehalose-6-phosphate synthase (A7ZN22; by similarity)
- Escherichia coli O157:H7: otsA, Trehalose-6-phosphate synthase (Q8XCE7; by similarity)
- Escherichia coli O1:K1 / APEC: otsA, Trehalose-6-phosphate synthase (A1AC53; by similarity)
- Escherichia coli O6:H1 (strain CFT073 / ATCC 700928 / UPEC): otsA, Trehalose-6-phosphate synthase (Q8FGN6; by similarity)
- Escherichia coli O6:K15:H31 (strain 536 / UPEC): otsA, Trehalose-6-phosphate synthase (Q0TGU0; by similarity)
- Escherichia coli O9:H4 (strain HS): otsA, Trehalose-6-phosphate synthase (A8A1A0; by similarity)
- Klebsiella pneumoniae subsp. pneumoniae (strain ATCC 700721 / MGH 78578): otsA, Trehalose-6-phosphate synthase (A6TB47; by similarity)
- Kluyveromyces lactis (strain ATCC 8585 / CBS 2359 / DSM 70799 / NBRC 1267 / NRRL Y-1140 / WM37) (Yeast) (Candida sphaerica): TPS1, Alpha,alpha-trehalose-phosphate synthase [UDP-forming] 56 kDa subunit (Q07158; curator inference; PMID:8223613)
- Mycobacterium avium (strain 104): otsA, Trehalose-6-phosphate synthase (A0QAK7; by similarity)
- Mycobacterium bovis (strain ATCC BAA-935 / AF2122/97): otsA, Trehalose-6-phosphate synthase (Q7TWE1; by similarity)
- Mycobacterium bovis (strain BCG / Pasteur 1173P2): otsA, Trehalose-6-phosphate synthase (A1KPH5; by similarity)
- Mycobacterium leprae (strain TN): otsA, Trehalose-6-phosphate synthase (Q50167; by similarity)
- Mycobacterium marinum (strain ATCC BAA-535 / M): otsA, Trehalose-6-phosphate synthase (B2HHY2; by similarity)
- Mycobacterium sp. (strain JLS): otsA, Trehalose-6-phosphate synthase (A3Q6H9; by similarity)
- Mycobacterium sp. (strain KMS): otsA, Trehalose-6-phosphate synthase (A1UM30; by similarity)
- Mycobacterium sp. (strain MCS): otsA, Trehalose-6-phosphate synthase (Q1B321; by similarity)
- Mycobacterium tuberculosis (strain ATCC 25177 / H37Ra): otsA, Trehalose-6-phosphate synthase (A5U8G5; by similarity)
- Mycobacterium tuberculosis (strain CDC 1551 / Oshkosh): otsA, Trehalose-6-phosphate synthase (P9WN10; by similarity)
- Mycobacterium ulcerans (strain Agy99): otsA, Trehalose-6-phosphate synthase (A0PUT6; by similarity)
- Mycolicibacterium gilvum (strain PYR-GCK) (Mycobacterium gilvum (strain PYR-GCK)): otsA, Trehalose-6-phosphate synthase (A4T7Q6; by similarity)
- Mycolicibacterium paratuberculosis (strain ATCC BAA-968 / K-10) (Mycobacterium paratuberculosis): otsA, Trehalose-6-phosphate synthase (Q743L8; by similarity)
- Mycolicibacterium vanbaalenii (strain DSM 7251 / JCM 13017 / BCRC 16820 / KCTC 9966 / NRRL B-24157 / PYR-1) (Mycobacterium vanbaalenii): otsA, Trehalose-6-phosphate synthase (A1TFL3; by similarity)
- Pichia angusta (Yeast) (Hansenula polymorpha): TPS1, Alpha,alpha-trehalose-phosphate synthase [UDP-forming] (O94213; curator inference; PMID:10419968)
- Pseudomonas savastanoi (Pseudomonas syringae pv. savastanoi): otsA, Trehalose-6-phosphate synthase (Q6JTB2; by similarity)
- Salmonella arizonae (strain ATCC BAA-731 / CDC346-86 / RSK2980): otsA, Trehalose-6-phosphate synthase (A9MMQ2; by similarity)
- Salmonella choleraesuis (strain SC-B67): otsA, Trehalose-6-phosphate synthase (Q57N70; by similarity)
- Salmonella paratyphi A (strain ATCC 9150 / SARB42): otsA, Trehalose-6-phosphate synthase (Q5PMW8; by similarity)
- Salmonella paratyphi B (strain ATCC BAA-1250 / SPB7): otsA, Trehalose-6-phosphate synthase (A9MU86; by similarity)
- Salmonella typhi: otsA, Trehalose-6-phosphate synthase (P0A1Q1; by similarity)
- Salmonella typhimurium (strain LT2 / SGSC1412 / ATCC 700720): otsA, Trehalose-6-phosphate synthase (P0CL06; by similarity)
- Salmonella typhimurium (strain SL1344): otsA, Trehalose-6-phosphate synthase (E1WGG8; by similarity)
- Schizosaccharomyces pombe (strain 972 / ATCC 24843) (Fission yeast): SPAC2E11.16c, Putative alpha,alpha-trehalose-phosphate synthase [UDP-forming] 106 kDa subunit (O14081); tps1, Alpha,alpha-trehalose-phosphate synthase [UDP-forming] (P40387; by similarity); SPAC22F8.05, Putative alpha,alpha-trehalose-phosphate synthase [UDP-forming] 100 kDa subunit (Q9UUI7)
- Shigella dysenteriae serotype 1 (strain Sd197): otsA, Trehalose-6-phosphate synthase (Q32H58; by similarity)
- Shigella sonnei (strain Ss046): otsA, Trehalose-6-phosphate synthase (Q3Z2S4; by similarity)
- Sinorhizobium fredii (strain NBRC 101917 / NGR234): otsA, Trehalose-6-phosphate synthase (P55612; by similarity)
- Sodalis glossinidius (strain morsitans): otsA, Trehalose-6-phosphate synthase (Q2NTK9; by similarity)
- Yarrowia lipolytica (strain CLIB 122 / E 150) (Yeast) (Candida lipolytica): TPS1, Alpha,alpha-trehalose-phosphate synthase [UDP-forming] (O74932; curator inference; PMID:21931609)
- Zygosaccharomyces rouxii (Yeast) (Saccharomyces rouxii): TPS1, Alpha,alpha-trehalose-phosphate synthase [UDP-forming] (Q96WK6; curator inference; PMID:12748054)

Literature: PMID:13538966, PMID:20077550, PMID:2546763, PMID:23626675, PMID:14216421, PMID:3131312, PMID:12473104, PMID:39083421, PMID:14285483, PMID:13690400
